Pathway: L-histidine biosynthesis
Organism: Brucella suis (strain ATCC 23445 / NCTC 10510)

Class: Amino-acid biosynthesis

Sub-pathway: L-histidine from 5-phospho-alpha-D-ribose 1-diphosphate
Step 1 of 9: ATP phosphoribosyltransferase, gene hisG (BSUIS_B0192), UniProt A9WXP5, EC 2.4.2.17
  1-(5-phospho-beta-D-ribosyl)-ATP + diphosphate = 5-phospho-alpha-D-ribose 1-diphosphate + ATP [RHEA:18473]
  Location: Cytoplasm
  Evidence for the pathway: by sequence model
Step 1 of 9: ATP phosphoribosyltransferase regulatory subunit, gene hisZ (BSUIS_B0191), UniProt A9WXP4
  Location: Cytoplasm
  Function: Required for the first step of histidine biosynthesis. May allow the feedback regulation of ATP phosphoribosyltransferase activity by histidine.
  Evidence for the pathway: by sequence model
Step 2 of 9: Phosphoribosyl-ATP pyrophosphatase, gene hisE (BSUIS_A1928), UniProt B0CJI7, EC 3.6.1.31
  1-(5-phospho-beta-D-ribosyl)-ATP + H2O = 1-(5-phospho-beta-D-ribosyl)-5'-AMP + diphosphate + H(+) [RHEA:22828]
  Location: Cytoplasm
  Evidence for the pathway: by sequence model
Step 3 of 9: Phosphoribosyl-AMP cyclohydrolase, gene hisI (BSUIS_A1120), UniProt B0CGM5, EC 3.5.4.19
  1-(5-phospho-beta-D-ribosyl)-5'-AMP + H2O = 1-(5-phospho-beta-D-ribosyl)-5-[(5-phospho-beta-D-ribosylamino)methylideneamino]imidazole-4-carboxamide [RHEA:20049]
  Cofactors: Mg(2+), Zn(2+)
  Location: Cytoplasm
  Evidence for the pathway: by sequence model
Step 4 of 9: 1-(5-phosphoribosyl)-5-[(5-phosphoribosylamino)methylideneamino] imidazole-4-carboxamide isomerase, gene hisA (BSUIS_A1926), UniProt B0CJI5, EC 5.3.1.16
  1-(5-phospho-beta-D-ribosyl)-5-[(5-phospho-beta-D-ribosylamino)methylideneamino]imidazole-4-carboxamide = 5-[(5-phospho-1-deoxy-D-ribulos-1-ylimino)methylamino]-1-(5-phospho-beta-D-ribosyl)imidazole-4-carboxamide [RHEA:15469]
  Location: Cytoplasm
  Evidence for the pathway: by sequence model
Step 5 of 9: Imidazole glycerol phosphate synthase subunit HisF, gene hisF (BSUIS_A1927), UniProt B0CJI6, EC 4.3.2.10
  5-[(5-phospho-1-deoxy-D-ribulos-1-ylimino)methylamino]-1-(5-phospho-beta-D-ribosyl)imidazole-4-carboxamide + L-glutamine = D-erythro-1-(imidazol-4-yl)glycerol 3-phosphate + 5-amino-1-(5-phospho-beta-D-ribosyl)imidazole-4-carboxamide + L-glutamate + H(+) [RHEA:24793]
  Location: Cytoplasm
  Function: IGPS catalyzes the conversion of PRFAR and glutamine to IGP, AICAR and glutamate. The HisF subunit catalyzes the cyclization activity that produces IGP and AICAR from PRFAR using the ammonia provided by the HisH subunit.
  Evidence for the pathway: by sequence model
Step 6 of 9: Imidazoleglycerol-phosphate dehydratase, gene hisB (BSUIS_A1923), UniProt B0CJI2, EC 4.2.1.19
  D-erythro-1-(imidazol-4-yl)glycerol 3-phosphate = 3-(imidazol-4-yl)-2-oxopropyl phosphate + H2O [RHEA:11040]
  Location: Cytoplasm
  Evidence for the pathway: by sequence model
